OPRL1 (opiate receptor-like 1)
Signalling relations curated in SPIKE. Organism: Homo sapiens.

Member of: Rhodopsin-gamma (family)
Interacts with: VOPP1 [PMID 15086532]; GNA14 (IP) [PMID 16189514]; PNOC (IP) [PMID 16189514]